Pathway: oxidative phosphorylation
Organism: Theropithecus gelada (Gelada baboon)

Class: Energy metabolism

Member: Cytochrome c oxidase subunit 4 isoform 1, mitochondrial, gene COX4I1, UniProt O46581
  Location: Mitochondrion inner membrane; Single-pass membrane protein
  Function: Component of the cytochrome c oxidase, the last enzyme in the mitochondrial electron transport chain which drives oxidative phosphorylation. The respiratory chain contains 3 multisubunit complexes succinate dehydrogenase (complex II, CII), ubiquinol-cytochrome c oxidoreductase (cytochrome b-c1 complex, complex III, CIII) and cytochrome c oxidase (complex IV, CIV), that cooperate to transfer electrons derived from NADH and succinate to molecular oxygen, creating an electrochemical gradient over the inner membrane that drives transmembrane transport and the ATP synthase. Cytochrome c oxidase is the component of the respiratory chain that catalyzes the reduction of oxygen to water. Electrons originating from reduced cytochrome c in the intermembrane space (IMS) are transferred via the dinuclear copper A center (CU(A)) of subunit 2 and heme A of subunit 1 to the active site in subunit 1, a binuclear center (BNC) formed by heme A3 and copper B (CU(B)). The BNC reduces molecular oxygen to 2 water molecules using 4 electrons from cytochrome c in the IMS and 4 protons from the mitochondrial matrix.
  Evidence for the pathway: by similarity
Member: Cytochrome c oxidase subunit 8A, mitochondrial, gene COX8A, UniProt Q862Z8
  Location: Mitochondrion inner membrane; Single-pass membrane protein
  Function: Component of the cytochrome c oxidase, the last enzyme in the mitochondrial electron transport chain which drives oxidative phosphorylation. The respiratory chain contains 3 multisubunit complexes succinate dehydrogenase (complex II, CII), ubiquinol-cytochrome c oxidoreductase (cytochrome b-c1 complex, complex III, CIII) and cytochrome c oxidase (complex IV, CIV), that cooperate to transfer electrons derived from NADH and succinate to molecular oxygen, creating an electrochemical gradient over the inner membrane that drives transmembrane transport and the ATP synthase. Cytochrome c oxidase is the component of the respiratory chain that catalyzes the reduction of oxygen to water. Electrons originating from reduced cytochrome c in the intermembrane space (IMS) are transferred via the dinuclear copper A center (CU(A)) of subunit 2 and heme A of subunit 1 to the active site in subunit 1, a binuclear center (BNC) formed by heme A3 and copper B (CU(B)). The BNC reduces molecular oxygen to 2 water molecules using 4 electrons from cytochrome c in the IMS and 4 protons from the mitochondrial matrix.
  Evidence for the pathway: by similarity
